Organism: Homo sapiens

Components:
1. DYNLT3 (Dynein light chain Tctex-type 3, UniProt P51808), 1 copy
2. DYNC2H1 (Cytoplasmic dynein 2 heavy chain 1, UniProt Q8NCM8), 2 copies
3. DYNC2LI1 (Cytoplasmic dynein 2 light intermediate chain 1, UniProt Q8TCX1), 2 copies
4. DYNLRB2 (Dynein light chain roadblock-type 2, UniProt Q8TF09), 2 copies
5. DYNC2I1 (Cytoplasmic dynein 2 intermediate chain 1, UniProt Q8WVS4), 1 copy
6. DYNLT2B (Dynein light chain Tctex-type protein 2B, UniProt Q8WW35), 1 copy
7. DYNC2I2 (Cytoplasmic dynein 2 intermediate chain 2, UniProt Q96EX3), 1 copy
8. DYNLL2 (Dynein light chain 2, cytoplasmic, UniProt Q96FJ2), 6 copies

Reactome: R-HSA-5625411, R-HSA-5624940
PDB structures: 8RGI, 2XQQ, 6RLA
EMDB maps: EMD-4917
hu.MAP: huMAP3_04225.1
Evidence: biological system reconstruction evidence based on inference from background scientific knowledge used in manual assertion (ECO:0005547)
References: PMID 31451806, PMID 25470043, PMID 30065109, PMID 19521662, PMID 38454149, PMID 35006274, PMID 32229580, PMID 36973253

Complex: Dynein-2 complex, light-chain variant 7
Complex Portal accession: CPX-26365
Also called: Cytoplasmic dynein-2 complex; Cytoskeletal motor complex

Multi-protein molecular motor. Dynein-2 is one of three major classes of dynein, which share a conserved motor domain that couples ATP hydrolysis with conformational changes to power movement of cargoes along microtubules within cilia. Dynein-2 is vital for the assembly and powering of retrograde intra-flagellar transport of cargoes from the tip of cilia and flagella to the base for recycling or degradation . Acts as a negative regulator of the Toll-like receptor and IL1R1 (P14778) signalling pathways. Inhibits the MAP3K7 (O43318) induced NF-kappa-B activation pathway. Mutations in dynein's intermediate chains (ICs), light IC and the heavy chain (HC) DYNC2H1 are associated microcephaly, as well as a subset of skeletal-ciliopathies encompassing a wide spectrum of human diseases including primary ciliary dyskinesia and short-rib thoracic dysplasia.

Properties: Roughly over 1MDa, Dynein-2 can be composed of up to 16 copies of at least eight different proteins in humans. Dynein-2 is typically composed of: i) three types of light chains (LC) commonly shared between dyneins, and ii) five components specific to dynein-2, which includes a force-generating motor-domain-containing-HC, DYNC2H1 with a ring of six ATPases associated with diverse cellular activities (AAA+) modules. The other components arise from a pool of one LC-intermediate DYNC2LI1, four LCs DYNLRB2, DYNLL2, DYNLT3, DYNLT2B and two different ICs, DYNC2I1 and DYNC2I2. The Light ICs serve as a major binding interface for cargo-adaptor proteins, the ICs interact with dynactin (CPX-26352) while the LCs are reported to bind to distinct cargo protein subsets to create diversity in cargo-dynein interactions. DYNC2H1 recruits the two intermediate chains (DYNC2I1 and DYNC2I2), which form a dimer via their beta-propeller domains. This results in an asymmetric orientation with one straight and one twisted tail DYN2H1 cytoplasmic tail. 1-3 DYNLL2 dimers bridge the DYNC2I1-DYNC2I2 heterodimer. DYNC2H1’s C-terminal region forms the motor domain, converting the energy from ATP hydrolysis into movement, while the N-terminal forms the tail that binds the other subunits and holds the two heavy chains in a homodimer. DYNC2LI1 binds directly to the tail of each of the two DYNC2H1 and is important for stabilising its structure. The intermediate chain DYNC2I2 is thought to preferentially interact with DYNLL1/2 and DYNLRB1/2, whilst DYNC2I1 preferentially interacts with the DYNLT1/3-DYNLT2B.

Gene Ontology: dynein complex (GO:0030286); intraciliary retrograde transport (GO:0035721); microtubule motor activity (GO:0003777); ATP hydrolysis activity (GO:0016887); male germ cell nucleus (GO:0001673); cilium (GO:0005929)